RPS7P11 (Homo sapiens): relations recorded in Comparative Toxicogenomics Database

RPS7P11 is affected by chloropicrin [PMID 26352163, 28476498].